Organism: Drosophila melanogaster
Source: DroID transcription factor to gene interactions

Targets from modENCODE-24-JAN-11 (963):
ACC, AcCoAS, Acp33A, Acp36DE, Act42A, Act5C, ago, AGO1, Ak1, Alas, Ald1, Alg1, Alg2, Alp13, Alp2, alt, AMPdeam, amrt, amx, AnxB11, aop, Aos1, AP-1gamma, apn, Arf6,
Argk1, Argk2, Arglu1, ari-1, arm, Ask1, asRNA:CR32252, ast, asun, Atat, Atet, Atg14, Atg18b, Atg5, ATP7, ATPsynC, ATPsynE, Awh, axed, ball, BBS1, BCL7-like, beat-IIIc, BigH1, Bin1,
bisc, blanks, Boh1, bol, brp, btsz, Buffy, bun, C901, cad, Cad86C, Cad88C, CalpC, CAP, CarT, CBP, Cbp80, Ccdc85, CCHa2-R, CCKLR-17D1, CCKLR-17D3, Ccp84Ac, Ccp84Ag, CCT2, Ccz1,
Cds, ced-6, Cf2, CG10062, CG10254, CG10307, CG10347, CG10486, CG10561, CG10628, CG10914, CG11147, CG11300, CG11313, CG11327, CG11369, CG11414, CG11438, CG11537, CG11596, CG11598, CG11601, CG11635, CG11638, CG11666,
CG11670, CG11693, CG11760, CG11857, CG11885, CG11975, CG12020, CG12069, CG12129, CG1213, CG12158, CG1227, CG12288, CG12379, CG12517, CG12592, CG12715, CG12716, CG12730, CG12863, CG12869, CG12877, CG12895, CG12923, CG12963,
CG13026, CG13051, CG13054, CG13066, CG13067, CG13069, CG13138, CG13186, CG13217, CG13258, CG13285, CG13288, CG13559, CG13630, CG13692, CG13721, CG13738, CG13786, CG13807, CG13843, CG13857, CG13862, CG13870, CG13894, CG13921,
CG13946, CG13950, CG13962, CG13989, CG14005, CG14036, CG14042, CG14043, CG14120, CG14151, CG14312, CG14324, CG14326, CG14339, CG14346, CG14352, CG14423, CG14439, CG14455, CG14456, CG14464, CG14551, CG14627, CG14662, CG14667,
CG14743, CG14770, CG14961, CG15019, CG15109, CG15140, CG15249, CG15283, CG1529, CG15336, CG15395, CG15404, CG15412, CG15435, CG1544, CG15480, CG15601, CG15878, CG1662, CG16734, CG16825, CG16852, CG16853, CG16888, CG16978,
CG17019, CG17068, CG17078, CG17097, CG17108, CG17109, CG17110, CG17147, CG17154, CG17191, CG1724, CG17440, CG17477, CG17562, CG17648, CG17712, CG17738, CG17764, CG17803, CG17806, CG17985, CG17994, CG18294, CG18368, CG18476,
CG18545, CG18731, CG18809, CG1999, CG2004, CG2063, CG2065, CG2104, CG2218, CG2685, CG2694, CG2701, CG2921, CG30026, CG3008, CG30089, CG30178, CG3021, CG30377, CG30384, CG30385, CG30467, CG30491, CG30503, CG31038,
CG3107, CG31131, CG31157, CG31176, CG31221, CG31229, CG31231, CG31253, CG31266, CG31269, CG31388, CG31407, CG31463, CG31515, CG31523, CG31524, CG31637, CG31650, CG31698, CG31787, CG31800, CG31835, CG32109, CG3216, CG32163,
CG32176, CG32213, CG32302, CG32720, CG32944, CG32971, CG33296, CG33310, CG33331, CG33332, CG3337, CG33459, CG3349, CG33506, CG33695, CG33721, CG33772, CG33774, CG33912, CG33932, CG33934, CG33958, CG3397, CG33995, CG34054,
CG3408, CG34155, CG34224, CG34232, CG34248, CG34288, CG34299, CG34315, CG34327, CG34334, CG34376, CG34382, CG3700, CG3739, CG3927, CG3939, CG4053, CG4101, CG4115, CG42240, CG42258, CG42259, CG42268, CG42284, CG42302,
CG42331, CG42353, CG42360, CG42361, CG42362, CG42363, CG42390, CG42399, CG42568, CG42588, CG42633, CG42637, CG4271, CG42747, CG42784, CG43078, CG43102, CG43338, CG43658, CG4390, CG4592, CG4607, CG4619, CG4707, CG4835,
CG4849, CG4928, CG4935, CG5098, CG5111, CG5217, CG5250, CG5273, CG5292, CG5346, CG5386, CG5439, CG5445, CG5532, CG5693, CG5757, CG5790, CG5828, CG5850, CG5892, CG5934, CG5938, CG5953, CG5986, CG6023,
CG6126, CG6149, CG6191, CG6283, CG6329, CG6592, CG6638, CG6689, CG6833, CG6931, CG6983, CG6996, CG7006, CG7044, CG7069, CG7083, CG7168, CG7239, CG7320, CG7379, CG7546, CG7550, CG7564, CG7600, CG7702,
CG7829, CG7903, CG7906, CG7907, CG8042, CG8064, CG8067, CG8128, CG8136, CG8155, CG8176, CG8188, CG8292, CG8353, CG8420, CG8435, CG8468, CG8516, CG8526, CG8563, CG8611, CG8617, CG8642, CG8664, CG8677,
CG8854, CG8861, CG8888, CG9095, CG9107, CG9254, CG9263, CG9281, CG9406, CG9467, CG9483, CG9662, CG9698, CG9743, CG9777, CG9815, CG9837, CG9902, chif, chm, chn, Chro, Chs2, CkIIbeta2, CLS,
cnn, Cnot4, Cog6, Coop, cos, COX4L, COX6B, Cpn, Cpr, Cpr62Bb, Cpr65Ax1, Cpr65Ea, Cpr65Ec, Cpr72Ea, Cpsf100, cpx, CR16735, CR31054, CR33221, crim, CROT, CSN6, CtBP, Ctf4, ctrip,
CtsB, CtsK1, Cul1, CycE, CycT, CYLD, Cyp1, Cyp4d2, Cyp6a9, Dad, del, Dhx15, Diap1, DIP-delta, DJ-1alpha, Dlc90F, dlg1, dlp, DnaJ-60, dnc, Doc2, Dok, Dp1, dpr4, Drat,
Dsor1, Dtwd2, Dup99B, Dus3, Dys, E(spl)malpha-BFM, E(spl)mdelta-HLH, E(var)3-9, e(y)2b, E23, Eb1, EcR, ed, Edem1, eIF3b, eIF3f2, eIF3j, eIF3k, eIF4H2, Eip63E, Eip75B, elg1, Elo68beta, Elp3, emp,
EndoGI, Fatp3, fax, FBgn0004364, FBgn0005630, FBgn0014002, FBgn0015324, FBgn0033359, FBgn0036615, FBgn0037636, FBgn0040237, FBgn0040625, FBgn0042650, FBgn0046212, FBgn0051713, FBgn0052226, FBgn0086901, FBgn0259700, FBgn0260388, FBgn0263131, FBgn0266421, fbl, Fcp3C, Fem-1, Fili,
fit, FLASH, fln, Fmo-1, for, FoxP, fred, fru, fs(1)K10, fs(1)Yb, Gale, Galphaf, Galphao, GATAe, GatC, Gbs-70E, Gclc, gcm2, gfzf, Ggamma30A, gish, GLS, GluProRS, GluRIIB, Glut1,
gogo, Golgin104, Golgin97, Gp150, Gpat4, Gpo3, Gprk2, Gr23a, Gr47a, Gr64b, Gr68a, Grip71, Gs1l, GstE12, GstZ2, Gyc76C, gzl, Hacl, Hao, hd, Herp, His2Av, His3.3A, His3.3B, hkb,
HmgZ, Hmt4-20, homer, HP1e, Hr3, Hrd3, Hs2st, Hsc20, htk, htl, Hyls1, Idgf5, Ih, Indy, insb, Ir62a, jagn, JMJD7, jp, Jra, jv, jvl, KCNQ, kdn, Kif19A,
klar, kri, kz, l(2)05714, l(2)efl, l(2)k10201, l(3)05822, l(3)07882, l(3)72Dp, l(3)73Ah, l(3)mbt, l(3)neo38, La, Lamtor4, lectin-24Db, Lfg, lic, lig, Lip2, Liprin-beta, Lmpt, lolal, LRR, LysC, MAGE,
Magi, MagR, Mal-A3, Mal-A4, Mal-A6, MCPH1, Mdh1, Mdh2, mdlc, me31B, Meics, Membrin, Menl-2, Met, Mettl4, Mgat2, mib2, Mical, milt, mip130, Mkrn1, mnb, Moe, mora, morgue,
Mos, mre11, mRpL27, mRpL36, mRpL37, mRpS18B, ms(3)76Cc, msb1l, msl-3, Msp300, MTA1-like, mtg, mthl2, mtm, Mur18B, mus304, mute, myd, Myo95E, Naa40, nab, Nadk1a, Nadk1b, Naprt, narya,
Naus, Ncoa6, Nct, ND-15, ND-B14.5B, Nedd8, nemy, Nepl8, nes, Nil, NimC4, nito, Nlg1, Nmda1, Nmdar2, nmo, noi, Non1, Not3, Nox, Nrt, nsl1, nSyb, Nubp1, numb,
Nup205, Nup44A, Nurf-38, obe, Obp44a, Obp50c, Obp50d, Obp58c, Obp58d, Obp99d, Octbeta1R, ome, Or47b, Orai, orb, Orc3, Oseg6, Osi7, oxt, Paics, Papss, Papst2, par-1, par-6, parvin,
Pat1, Patj, Patronin, PCB, Pcmt, Pde1c, Pdxk, Pepck2, per, pes, Pex6, Pfas, Pgant5, PGAP5, Pgm1, Pgm2a, PGRP-LB, PGRP-LC, PGRP-SB2, PH4alphaMP, Phf7, phol, pico, PIG-O, Pisd,
Pka-C2, Pkn, plum, Pngl, PNPase, PolE4, PolG2, Polr2C, Polr2M, PolrMT, Pop4, Pp1-87B, PpD6, ppk5, ppl, PPO3, PRL-1, Prosalpha6T, Prosbeta4, Prosbeta6, Prx3, Psi, Ptp36E, Ptpa, PTPMT1,
pum, Pus10, pyd, pygo, qkr58E-3, r2d2, Rab10, Rab3GAP1, Rad17, RAF2, RasGAP1, Rbcn-3B, Rbp1, Rbp9, rdx, rec, RecQ5, Rep, resilin, rho-4, Rho1, RhoGAPp190, RhoGEF64C, Rim, RNaseX25,
RNaseZ, RNF220, ro, Roc2, rod, roq, RpL17, RpL7A, Rpn1, Rpn8, Rpp20, RpS23, RpS28a, RpS4, Rrp6, RtGEF, Rtnl1, S, S1P, S6k, sage, salto, Samuel, sand, Sap130,
Sas-6, sba, sc, SCAP, Sdhaf3, Sdr, Sema2b, Septin5, SerT, Sesn, SF1, Sf3a2, Sfmbt, shot, Shrm, siz, SkpA, Slc45-1, Slik, Slip1, sll, smal, smo, SMSr, Smug,
sn, snk, Socs16D, sp3, SP555, spag, SPARC, spel1, sphinx1, spi, spn-B, Spn88Ea, spri, Spt-I, Sqor, sra, srl, Srlp, Sry-delta, Sse, Ssk, Ssl1, ssp2, SsRbeta, Su(P),
Sumo, sut3, Svip, Syn2, Syp, Sytbeta, t-Grip128, tacc, Taf5, tapas, Tbc1d22, TBC1d7, Tet, tex, Timp, tinc, tj, Tm1, TM4SF, TM9SF3, Tmlh, toc, tok, Torsin, tou,
TP53INP, Tpr2, trbl, Trf4-1, trio, Trissin, Trs31, tsh, TwdlZ, twe, tweek, twi, U3-55K, U4-U6-60K, Uba2, Ubc2, UbcE2H, Ube3a, Uev1A, Ufm1, UGP, Ugt37C1, UK114, unc-104, unc80,
upd2, Usp20-33, veil, Vha100-2, Vha16-3, vis, WASp, wor, yin, yki, Ype, Zasp52, Zw10

Transcription factor: inv (invected)
